PDLIM1 (Homo sapiens): relations recorded in Comparative Toxicogenomics Database
Gene-to-gene relations here were derived automatically, often by joining two papers through a shared chemical. They need not mean that one gene acts on the other.

PDLIM1 has its expression controlled by FGF2 [PMID 37664457]; INS [PMID 28628672]; NOG [PMID 27188386].
PDLIM1 has its state changed by OGA.
PDLIM1 is affected by 17beta-estradiol [PMID 19167446]; 3-isobutyl-1-methyl-7H-xanthine [PMID 28628672]; 4,4'-sulfonyldiphenol [PMID 28628672, 34186270]; 5-aza-2'-deoxycytidine [PMID 23300844]; Arsenic [PMID 25304211]; Bisphenol B [PMID 34186270]; Enterolactone [PMID 19167446]; Resveratrol [PMID 19167446]; S-(1,2-dichlorovinyl)-L-cysteine [PMID 35811015]; adefovir pivoxil [PMID 25596134]; all-trans-retinoic acid [PMID 20488242, 21934132]; aristolochic acid A [PMID 33212167]; atrazine [PMID 22378314]; belinostat [PMID 26272509, 27188386]; benzo[a]pyrene [PMID 27901495, 32717239]; bis(2-ethylhexyl) phthalate [PMID 31163220]; bisphenol A [PMID 28628672, 29275510, 31601247, 34947998, 37567409]; bisphenol F [PMID 28628672, 34186270]; cadmium atom [PMID 24376830]; cadmium dichloride [PMID 18804290, 25596134]; caffeine [PMID 35688186]; chloroacetaldehyde [PMID 25596134]; cidofovir anhydrous [PMID 25596134]; cisplatin [PMID 23300844, 25596134, 27392435]; clodronic acid [PMID 25596134].
PDLIM1 is affected by cobalt dichloride [PMID 19320972]; coumarin [PMID 35688186]; coumestrol [PMID 19167446]; cyclosporin A [PMID 20106945, 25596134]; dexamethasone [PMID 25047013, 28628672]; dioxygen [PMID 25596134]; dorsomorphin [PMID 27188386]; doxorubicin [PMID 29803840]; entinostat [PMID 26272509, 27188386]; enzyme inhibitor [PMID 23301498]; ethyl methanesulfonate [PMID 23649840]; fulvestrant [PMID 31601247]; gamma-linolenic acid [PMID 20664735]; ibuprofen [PMID 25596134]; indometacin [PMID 28628672]; ivermectin [PMID 32959892]; lipopolysaccharide [PMID 35811015]; mercury dibromide [PMID 26272509, 27188386]; methylmercury chloride [PMID 23179753, 26272509, 27188386]; panobinostat [PMID 26272509, 27188386]; paracetamol [PMID 22230336, 33387578]; phenylmercury acetate [PMID 26272509, 27188386]; prednisolone [PMID 17379860]; progesterone [PMID 18070364, 21795739, 23012394]; sulforaphane [PMID 26833863].
PDLIM1 is affected by sunitinib [PMID 31533062]; temozolomide [PMID 31758290]; trichostatin A [PMID 24935251, 26272509, 27188386]; valproic acid [PMID 17292431, 23179753, 24383497, 24935251, 25979313, 26272509 and 2 more].